MNXR111792: ATP:5-fluorouridine 5'-phosphotransferase

Reaction: H(+) + ADP + 5-fluorouridine 5'-phosphate = ATP + 5-fluorouridine
Mass and charge balanced.
Compounds:
- H(+) (MNXM1; mnx:PROTON), H, charge 1, SMILES [H+]
- ADP (MNXM40333; chebi:456216), C10H12N5O10P2, charge -3, SMILES NC1=NC=NC2=C1N=CN2[C@@H]1O[C@H](COP(=O)([O-])OP(=O)([O-])[O-])[C@@H](O)[C@H]1O
- 5-fluorouridine 5'-phosphate (MNXM6123; chebi:147410), C9H10FN2O9P, charge -2, SMILES O=C1NC(=O)N([C@@H]2O[C@H](COP(=O)([O-])[O-])[C@@H](O)[C@H]2O)C=C1F
- ATP (MNXM3; chebi:30616), C10H12N5O13P3, charge -4, SMILES NC1=NC=NC2=C1N=CN2[C@@H]1O[C@H](COP(=O)([O-])OP(=O)([O-])OP(=O)([O-])[O-])[C@@H](O)[C@H]1O
- 5-fluorouridine (MNXM6921; chebi:40154), C9H11FN2O6, charge 0, SMILES O=C1NC(=O)N([C@@H]2O[C@H](CO)[C@@H](O)[C@H]2O)C=C1F
EC numbers: 2.7.1.48 (uridine/cytidine kinase)

The same reaction in each source database:
- KEGG R08232 (ATP:5-fluorouridine 5'-phosphotransferase): 5-Fluorouridine + ATP <=> 5-Fluorouridine monophosphate + ADP
- Rhea 63916: 5-fluorouridine + ATP = 5-fluorouridine 5'-phosphate + ADP + H(+)
- ModelSEED rxn11760 (ATP:5-fluorouridine 5'-phosphotransferase; R08232): ATP + 5-Fluorouridine = ADP + H+ + 5-Fluorouridine monophosphate
